MNXR172535: hydrogenobyrinic acid a,c-diamide synthase (glutamine-hydrolyzing)

Reaction: (CN,aq)Cobyrinate a,c-diamide (MNXM1099985) + 2 ADP (MNXM40333) + 2 glutamate (MNXM741172) + 2 phosphate (MNXM9) = (CN,aq)Cobyrinate (MNXM1099986) + 2 L-glutamine (MNXM37) + 2 ATP (MNXM3) + 2 H2O (WATER)
Not balanced or not checked.
Compounds:
- (CN,aq)Cobyrinate a,c-diamide (MNXM1099985; sabiorkM:30563)
- ADP (MNXM40333; chebi:456216), C10H12N5O10P2, charge -3, SMILES NC1=NC=NC2=C1N=CN2[C@@H]1O[C@H](COP(=O)([O-])OP(=O)([O-])[O-])[C@@H](O)[C@H]1O
- glutamate (MNXM741172; chebi:14321), C5H8NO4, charge -1, SMILES [NH3+]C(CCC(=O)[O-])C(=O)[O-]
- phosphate (MNXM9; chebi:43474), HO4P, charge -2, SMILES [H]OP(=O)([O-])[O-]
- (CN,aq)Cobyrinate (MNXM1099986; sabiorkM:30564)
- L-glutamine (MNXM37; chebi:58359), C5H10N2O3, charge 0, SMILES NC(=O)CC[C@H]([NH3+])C(=O)[O-]
- ATP (MNXM3; chebi:30616), C10H12N5O13P3, charge -4, SMILES NC1=NC=NC2=C1N=CN2[C@@H]1O[C@H](COP(=O)([O-])OP(=O)([O-])OP(=O)([O-])[O-])[C@@H](O)[C@H]1O
- H2O (WATER; mnx:WATER), H2O, charge 0, SMILES [H]O[H]
EC numbers: 6.3.5.9 (hydrogenobyrinic acid a,c-diamide synthase (glutamine-hydrolyzing))

The same reaction in each source database:
- SABIO-RK 14701: 2 ATP + 2 H2O + 2 Glutamine + (CN,aq)Cobyrinate = 2 ADP + 2 Phosphate + 2 Glutamate + (CN,aq)Cobyrinate a,c-diamide
